Relations of Homo sapiens RPS6KB1 in HumanCyc, through Pathway Commons
Pathway Commons derived these pairs by rule from the database's reactions. Any PMIDs belong to those reactions, and may not test the pair.

RPS6KB1 catalyses a step that follows the step catalysed by OGA [PMID 11788610].